ITGAV-ITGB5 complex

Organism: Homo sapiens

Subunits:
Integrin alpha-V (ITGAV, UniProt P06756). The alpha-V (ITGAV) integrins are receptors for vitronectin, cytotactin, fibronectin, fibrinogen, laminin, matrix metalloproteinase-2, osteopontin, osteomodulin, prothrombin, thrombospondin and vWF. They recognize the sequence R-G-D in a wide array of ligands. In case of HIV-1 infection, the interaction with extracellular viral Tat protein seems to enhance angiogenesis in Kaposi's sarcoma lesions.
Integrin beta-5 (ITGB5, UniProt P18084). Integrin alpha-V/beta-5 (ITGAV:ITGB5) is a receptor for fibronectin. It recognizes the sequence R-G-D in its ligand.